nilutamide
Xenopus laevis, Comparative Toxicogenomics Database, MeSH C021277

Interactions in context:
- nilutamide inhibits the reaction [[6-fluorotestosterone co-treated with Norgestrel] binds to and results in increased activity of AR.L protein] (PMID 33049310)
- nilutamide binds to and results in increased activity of ESR1.L protein (PMID 33049310)
- nilutamide binds to and results in increased activity of ESR2.L protein (PMID 33049310)
- nilutamide binds to and results in increased activity of THRA.L protein (PMID 33049310)
